An enzyme class
Reactions measured:
- NAD+ + Bilirubin <-> NADH + H+ + Biliverdin
- NADP+ + Bilirubin <-> H+ + NADPH + Biliverdin
- H+ + NADPH + Biliverdin IXbeta <-> NADP+ + Bilirubin IXbeta

EC 1.3.1.24, biliverdin reductase (SABIO-RK enzyme)
Other names: bilirubin:NAD(P)+ oxidoreductase
Class: Oxidoreductases > Acting on the CH-CH group of donors > With NAD(+) or NADP(+) as acceptor